Organism: Homo sapiens
Source: PhosphoSitePlus regulatory sites

Modified sites with a known effect (2):
- S52 phosphorylation: KRVELPDsPRSTFLL | function: protein degradation; ubiquitination; enzymatic activity, inhibited; activity, inhibited | process: autophagy, inhibited; signaling pathway regulation | PMID 23524951; 36476874
- S1043 phosphorylation: CRPEALNsGVEYYWD | function: protein stabilization; molecular association, regulation; ubiquitination; protein conformation | process: autophagy, induced | protein binding: LC3B (induced); CUL4A (disrupted); GABARAP (induced) | note: mitophagy induced interaction | PMID 30217973; 38424148

Protein: AMBRA1 (autophagy and beclin 1 regulator 1)
Protein type: Autophagy; UBIQUITIN LIGASE; Ubiquitin ligase; Vesicle
UniProt: Q9C0C7
